Category: 3-hydroxyacyl-CoA dehydratase family
Organism: Homo sapiens
Source: HGNC, mainclass

Members (4):
HACD1, HACD2, HACD3, HACD4